One subsystem of Ankrah2021 - Genome scale metabolic model of Drosophila gut microbe Acetobacter tropicalis (BioModels MODEL2002040004), a genome-scale metabolic model of Acetobacter tropicalis: 2 reactions and 2 genes.

1. Undecaprenyl diphosphate synthase, EC 2.5.1.31
   Farnesyl diphosphate + 8 Isopentenyl diphosphate -> 8 Diphosphate + Undecaprenyl diphosphate  (cytoplasm)
   Genes: AtDm6_0706

2. Undecaprenyl-diphosphatase, EC 3.6.1.27
   H2O + Undecaprenyl diphosphate -> H+ + Phosphate + Undecaprenyl phosphate  (cytoplasm)
   Genes: AtDm6_2938

Subsystem: Polyisoprenoid Biosynthesis